A KEGG ortholog group

Pathways:
- Alcoholism (map05034)

Functional classification:
- KEGG Orthology (KO) > Brite Hierarchies > Protein families: metabolism > Protein kinases
- Enzymes > 2. Transferases > 2.7  Transferring phosphorus-containing groups > 2.7.11  Protein-serine/threonine kinases > 2.7.11.17  Ca2+/calmodulin-dependent protein kinase
- Protein kinases > Serine/threonine kinases: Other > CAMKK family

The ortholog described above: calcium/calmodulin-dependent protein kinase kinase 1
KEGG ortholog K00908
Symbol: CAMKK1
EC: 2.7.11.17

Genes in model organisms:
- Homo sapiens (human): CAMKK1
- Mus musculus (house mouse): Camkk1
- Caenorhabditis elegans (nematode): ckk-1
- Rattus norvegicus (rat): Camkk1
- Danio rerio (zebrafish): camkk1b, camkk1a

Cross-references:
- GO: 0004683

References:
- Ishikawa Y et al. Identification and characterization of novel components of a Ca2+/calmodulin-dependent protein kinase cascade in HeLa cells. FEBS Lett 550:57-63 (2003) PMID:12935886
